Kinetic measurements of one enzymatic reaction
Arabidopsis thaliana: 4-coumarate---CoA ligase (EC 6.2.1.12), 4CL2 (Q9S725). Source: 4-Coumarate:coenzyme A ligase has the catalytic capacity to synthesize and reuse various (di)adenosine polyphosphates (PMID 12644689).
  forward direction; cofactor Ferulate
  values for mutant At4CL2 M293P/K320L, pH 7.0, 30.0 °C: Km(P1,P4-Bis(5'-adenosyl) tetraphosphate) 6.4e-05 M

Reaction: Triphosphate + P1,P4-Bis(5'-adenosyl) tetraphosphate <-> ATP + Adenosine 5'-tetraphosphate (SABIO-RK)